Organism: Homo sapiens
Source: UniProt family, family

Members (3):
1. JMJD1C, KDM3A, KDM3B

Category: JHDM2 histone demethylase